microRNA: hsa-miR-4733-5p
Species: Homo sapiens
Database: DIANA-TarBase

Experimentally supported targets (60):
- ABCB1 (ATP binding cassette subfamily B member 1)
- AFF4 (ALF transcription elongation factor 4)
- AGO2 (argonaute RISC catalytic component 2)
- AGO3 (argonaute RISC catalytic component 3)
- ARFGAP3 (ARF GTPase activating protein 3)
- BAZ1B (bromodomain adjacent to zinc finger domain 1B)
- CCDC50 (coiled-coil domain containing 50)
- CD46 (CD46 molecule)
- CEP295 (centrosomal protein 295)
- CHD9 (chromodomain helicase DNA binding protein 9)
- CXCL12 (C-X-C motif chemokine ligand 12)
- DHX40 (DEAH-box helicase 40)
- DNMBP (dynamin binding protein)
- EIF5 (eukaryotic translation initiation factor 5)
- FAF2 (Fas associated factor family member 2)
- FAM32A (family with sequence similarity 32 member A)
- FBXO42 (F-box protein 42)
- GABARAPL1 (GABA type A receptor associated protein like 1)
- GLMN (glomulin)
- GTF2I (general transcription factor IIi)
- ICMT (isoprenylcysteine carboxyl methyltransferase)
- INPP5B (inositol polyphosphate-5-phosphatase B)
- INVS (inversin)
- KAT7 (lysine acetyltransferase 7)
- LAPTM4B (lysosomal protein transmembrane 4 beta)
- LUZP1 (leucine zipper protein 1)
- MAP1B (microtubule associated protein 1B)
- MAP3K15 (mitogen-activated protein kinase kinase kinase 15)
- MAPK1IP1L (mitogen-activated protein kinase 1 interacting protein 1 like)
- MCM2 (minichromosome maintenance complex component 2)
- MDN1 (midasin AAA ATPase 1)
- MLXIP (MLX interacting protein)
- MRPL43 (mitochondrial ribosomal protein L43)
- NBPF9 (NBPF member 9)
- NOL10 (nucleolar protein 10)
- NUFIP2 (nuclear FMR1 interacting protein 2)
- NUP214 (nucleoporin 214)
- PEX13 (peroxisomal biogenesis factor 13)
- PEX5L (peroxisomal biogenesis factor 5 like)
- PIGC (phosphatidylinositol glycan anchor biosynthesis class C)
- PLK3 (polo like kinase 3)
- PNPLA8 (patatin like domain 8, phospholipase A2)
- RANBP2 (RAN binding protein 2)
- RAPH1 (Ras association (RalGDS/AF-6) and pleckstrin homology domains 1)
- RC3H1 (ring finger and CCCH-type domains 1)
- RETREG1 (reticulophagy regulator 1)
- RETREG3 (reticulophagy regulator family member 3)
- RIMOC1 (RAB7A interacting MON1-CCZ1 complex subunit 1)
- SLC17A5 (solute carrier family 17 member 5)
- SLC18A2 (solute carrier family 18 member A2)
- SLK (STE20 like kinase)
- SOD2 (superoxide dismutase 2)
- SORL1 (sortilin related receptor 1)
- STK40 (serine/threonine kinase 40)
- SUGT1 (SGT1 assembly cochaperone of MIS12 kinetochore complex)
- TAPBP (TAP binding protein)
- TSC22D3 (TSC22 domain family member 3)
- YAP1 (Yes1 associated transcriptional regulator)
- ZBTB4 (zinc finger and BTB domain containing 4)
- ZFC3H1 (zinc finger C3H1-type containing)
